chamiside A biosynthetic gene cluster (FunBGCs FBGC00626)

Organism: Amesia nigricolor F5
Core enzymes: PKS-NRPS

Genes, in cluster order
- cseD (552 aa, +): cytochrome P450 monooxygenase CseD
- cseC (420 aa, -): Diels-Alderase CseC
- cseB (365 aa, +): trans-acting enoylreductase CseB
- cseA (4004 aa, +): polyketide synthase-nonribosomal peptide synthetase CseA

References: PMID 30983364, doi:10.1021/acs.orglett.9b01065